zak2
Dictyostelium discoideum, Gene Ontology annotations (dictyBase)

Regulator gene: DDB_G0276187, CZAK family protein kinase

Targets (2):
- gskA (P51136), GSK family protein kinase: target of protein tyrosine kinase activity, direct assay, PMID 21205787
- pyk4 (Q552C6), CZAK family protein kinase: target of protein tyrosine kinase activity, direct assay, PMID 8898113
